Klf2 (MGI:MGI:1342772)
Organism: Mus musculus
Type: Gene Ontology causal activity model

Annotated activities:
- Klf2 has DNA binding [sequence similarity: PMID 15820306]
- Klf2 has DNA-binding transcription factor activity [direct assay: PMID 7565748]
- Klf2 acts causally upstream of or within positive regulation of transcription by RNA polymerase II [direct assay: PMID 22001906]
- Klf2 acts causally upstream of or within cell morphogenesis [mutant phenotype: PMID 15947087]
- Klf2 acts causally upstream of or within positive regulation of transcription by RNA polymerase II (input Hbb-bh1) [mutant phenotype: PMID 15947087]
- Klf2 acts causally upstream of or within type I pneumocyte differentiation (occurs in lung) [mutant phenotype: PMID 22001906]
- Klf2 acts causally upstream of or within erythrocyte homeostasis [mutant phenotype: PMID 15947087]
- Klf2 acts causally upstream of or within positive regulation of transcription by RNA polymerase II (input Hbb-y) [mutant phenotype: PMID 15947087]
- Klf2 acts causally upstream of or within in utero embryonic development [mutant phenotype: PMID 9859212]
- Klf2 acts causally upstream of or within positive regulation of DNA-templated transcription [direct assay: PMID 7565748]
- Klf2 acts causally upstream of or within erythrocyte maturation [mutant phenotype: PMID 15947087]
- Klf2 acts causally upstream of or within multicellular organism growth [mutant phenotype: PMID 15947087]
- Klf2 acts causally upstream of or within epigenetic regulation of gene expression [genetic interaction: PMID 22482507]
Other statements:
- Klf2 (located in nucleus (part of lung; part of epithelial cell of lung)) [direct assay: PMID 22001906]